A lipid-related gene of Arabidopsis thaliana (LIPID MAPS Proteome Database).

Summary: Encodes a putative phosphatidylinositol-glycan synthase subunit C gene. It is involved in the first step of the glycosylphosphatidylinositol (GPI) biosynthetic pathway.
GO function: phosphatidylinositol N-acetylglucosaminyltransferase activity (IEA)
GO process: GPI anchor biosynthetic process (TAS); pollen germination (IMP); pollen tube growth (IMP)
GO component: glycosylphosphatidylinositol-N-acetylglucosaminyltransferase (GPI-GnT) complex (TAS); integral component of membrane (IEA); membrane (TAS)
Domains: Phosphatidylinositol N-acetylglucosaminyltransferase subunit C

The entry described above is SETH1, phosphatidylinositol glycan, class C (Arabidopsis thaliana).